MNXR191876: licomycin methyltransferase

Reaction: S-adenosyl-L-homocysteine + lincomycin-S-cysteine conjugate + H(+) = N-demethyllincomycin-S-cysteine conjugate + S-adenosyl-L-methionine
Mass and charge balanced.
Compounds:
- S-adenosyl-L-homocysteine (MNXM1102167; chebi:57856), C14H20N6O5S, charge 0, SMILES NC1=NC=NC2=C1N=CN2[C@@H]1O[C@H](CSCC[C@H]([NH3+])C(=O)[O-])[C@@H](O)[C@H]1O
- lincomycin-S-cysteine conjugate (MNXM1132252; metacycM:CPD-22838), C20H38N3O8S, charge 1, SMILES CCC[C@@H]1C[C@@H](C(=O)N[C@@H]([C@H]2O[C@H](SC[C@H]([NH3+])C(=O)[O-])[C@H](O)[C@@H](O)[C@H]2O)[C@@H](C)O)[NH+](C)C1
- H(+) (MNXM1; mnx:PROTON), H, charge 1, SMILES [H+]
- N-demethyllincomycin-S-cysteine conjugate (MNXM1132251; metacycM:CPD-22837), C19H36N3O8S, charge 1, SMILES CCC[C@H]1C[NH2+][C@H](C(=O)N[C@@H]([C@H]2O[C@H](SC[C@H]([NH3+])C(=O)[O-])[C@H](O)[C@@H](O)[C@H]2O)[C@@H](C)O)C1
- S-adenosyl-L-methionine (MNXM1363767; chebi:59789), C15H23N6O5S, charge 1, SMILES C[S+](CC[C@H]([NH3+])C(=O)[O-])C[C@H]1O[C@@H](N2C=NC3=C2N=CN=C3N)[C@H](O)[C@@H]1O
EC numbers: 2.1.1

The same reaction in each source database:
- MetaCyc RXN-12852 (licomycin methyltransferase): N-demethyllincomycin-S-cysteine conjugate + S-adenosyl-L-methionine => lincomycin-S-cysteine conjugate + S-adenosyl-L-homocysteine + H+
